L-cysteine biosynthesis V (mycobacteria) (MetaCyc pathway; reactions matched in BKMS-react)

-  [CysO sulfur-carrier protein]-thiocarboxylate-dependent cysteine synthase (EC 2.5.1.113): O-phospho-L-serine + [CysO sulfur-carrier protein]-Gly-NH-CH2-C(O)SH = [CysO sulfur-carrier protein]-Gly-NH-CH2-C(O)-S-L-cysteine + phosphate
   note: natural substrates, protein
   ids: MetaCyc RXN-14566; BRENDA BR50804
- no enzyme assigned: [CysO sulfur-carrier protein]-Gly-Gly-adenylate + sulfurated [sulfur carrier] + reduced two electron carrier = [CysO sulfur-carrier protein]-thiocarboxylate + unsulfurated [sulfur carrier] + AMP + oxidized electron carrier + H+
   note: natural substrates, generic, protein
   ids: MetaCyc RXN-14565
- [CysO sulfur-carrier protein]-S-L-cysteine hydrolase (EC 3.13.1.6): [CysO sulfur-carrier protein]-Gly-NH-CH2-C(O)-S-L-cysteine + H2O = [CysO sulfur-carrier protein]-Gly-Gly + L-cysteine + H+
   note: natural substrates, protein
   ids: MetaCyc RXN-14567
- no enzyme assigned: [CysO sulfur-carrier protein]-Gly-Gly + ATP + H+ = [CysO sulfur-carrier protein]-Gly-Gly-adenylate + diphosphate
   note: natural substrates, protein
   ids: MetaCyc RXN-14564
Gene names in square brackets are Swiss-Prot proteins with that EC number.